Organism: Mus musculus
Source: CellChatDB v2

Ligand -> receptor pairs (+ joins subunits):
1. Slc10a4+Chat -> Chrna1+Chrnb1+Chrnd (non-protein signaling; PMID 33674322, 25176177)
2. Slc10a4+Chat -> Chrna3+Chrnb4 (non-protein signaling; PMID 33674322, 25176177)
3. Slc10a4+Chat -> Chrna4+Chrnb2 (non-protein signaling; PMID 33674322, 25176177)
4. Slc10a4+Chat -> Chrna7 (non-protein signaling; PMID 33674322, 25176177)
5. Slc18a3+Chat -> Chrna1+Chrnb1+Chrnd (non-protein signaling; PMID 33674322)
6. Slc18a3+Chat -> Chrna3+Chrnb4 (non-protein signaling; PMID 33674322)
7. Slc18a3+Chat -> Chrna4+Chrnb2 (non-protein signaling; PMID 33674322)
8. Slc18a3+Chat -> Chrna7 (non-protein signaling; PMID 33674322)
9. Slc5a7+Chat -> Chrna1+Chrnb1+Chrnd (non-protein signaling; PMID 33674322)
10. Slc5a7+Chat -> Chrna3+Chrnb4 (non-protein signaling; PMID 33674322)
11. Slc5a7+Chat -> Chrna4+Chrnb2 (non-protein signaling; PMID 33674322)
12. Slc5a7+Chat -> Chrna7 (non-protein signaling; PMID 33674322)
13. Slc10a4+Chat -> Chrm1 (non-protein signaling; PMID 33674322, 25176177)
14. Slc18a3+Chat -> Chrm1 (non-protein signaling; PMID 33674322, 25176177)
15. Slc5a7+Chat -> Chrm1 (non-protein signaling; PMID 33674322, 25176177)
16. Slc10a4+Chat -> Chrm2 (non-protein signaling; PMID 33674322, 25176177)
17. Slc18a3+Chat -> Chrm2 (non-protein signaling; PMID 33674322, 25176177)
18. Slc5a7+Chat -> Chrm2 (non-protein signaling; PMID 33674322, 25176177)
19. Slc10a4+Chat -> Chrm3 (non-protein signaling; PMID 33674322, 25176177)
20. Slc18a3+Chat -> Chrm3 (non-protein signaling; PMID 33674322, 25176177)
21. Slc5a7+Chat -> Chrm3 (non-protein signaling; PMID 33674322, 25176177)
22. Slc10a4+Chat -> Chrm4 (non-protein signaling; PMID 33674322, 25176177)
23. Slc18a3+Chat -> Chrm4 (non-protein signaling; PMID 33674322, 25176177)
24. Slc5a7+Chat -> Chrm4 (non-protein signaling; PMID 33674322, 25176177)
25. Slc10a4+Chat -> Chrm5 (non-protein signaling; PMID 33674322, 25176177)
26. Slc18a3+Chat -> Chrm5 (non-protein signaling; PMID 33674322, 25176177)
27. Slc5a7+Chat -> Chrm5 (non-protein signaling; PMID 33674322, 25176177)

Ligand-side genes: Chat (Choline O-acetyltransferase); Slc10a4 (Putative sodium/bile acid cotransporter 4); Slc18a3 (Vesicular acetylcholine transporter); Slc5a7 (High affinity choline transporter 1)
Receptor genes: Chrm1 (Muscarinic acetylcholine receptor M1); Chrm2 (Muscarinic acetylcholine receptor M2); Chrm3 (Muscarinic acetylcholine receptor M3); Chrm4 (Muscarinic acetylcholine receptor M4); Chrm5 (Muscarinic acetylcholine receptor M5); Chrna1 (Acetylcholine receptor subunit alpha); Chrna3 (Neuronal acetylcholine receptor subunit alpha-3); Chrna4 (Neuronal acetylcholine receptor subunit alpha-4); Chrna7 (Neuronal acetylcholine receptor subunit alpha-7); Chrnb1 (Acetylcholine receptor subunit beta); Chrnb2 (Neuronal acetylcholine receptor subunit beta-2); Chrnb4 (Neuronal acetylcholine receptor subunit beta-4); Chrnd (Acetylcholine receptor subunit delta)

Signalling family: Ach signalling